Organism: Homo sapiens

Receptors in cell-cell communication lists:
- TMIGD2 (Transmembrane and immunoglobulin domain-containing protein 2): listed by ConnectomeDB2025, ICELLNET (via LIANA), ICELLNET v2, LIANA consensus, NicheNet v2, connectomeDB2020; Checkpoint: B7; plasma membrane ligand; PMID 28679835, 26405587, 25549724
- KIR3DL3 (Killer cell immunoglobulin-like receptor 3DL3): listed by ConnectomeDB2025, ICELLNET v2, NicheNet v2; Checkpoint: B7; PMID 33536266, 33229411
- VSIG8 (V-set and immunoglobulin domain-containing protein 8): listed by Cellinker (via LIANA), NicheNet v2
- VSTM2B (V-set and transmembrane domain-containing protein 2B): listed by Cellinker (via LIANA), NicheNet v2

Ligand: HHLA2
Protein name: HERV-H LTR-associating protein 2